Ortholog: exodeoxyribonuclease V beta subunit
KEGG ortholog K03582
Symbol: recB
EC: 3.1.11.5

Pathways
* Homologous recombination (map03440)

Functional classification
* KEGG Orthology (KO) > Brite Hierarchies > Protein families: genetic information processing > DNA repair and recombination proteins
* Enzymes > 3. Hydrolases > 3.1  Acting on ester bonds > 3.1.11  Exodeoxyribonucleases producing 5'-phosphomonoesters > 3.1.11.5  exodeoxyribonuclease V
* DNA repair and recombination proteins > Prokaryotic type > DSBR (double strand breaks repair) > HR (homologous recombination) > RecBC pathway proteins

Genes in model organisms
* Escherichia coli K-12 MG1655: recB
* Mycobacterium tuberculosis H37Rv: recB
* Pseudomonas aeruginosa PAO1: recB

Cross-references
* COG: COG1074
* GO: 0008854

References
* Dillingham MS and Kowalczykowski SC. RecBCD enzyme and the repair of double-stranded DNA breaks. Microbiol Mol Biol Rev 72:642-71, Table of Contents (2008) doi:10.1128/MMBR.00020-08
* Zhang XJ and Julin DA. Isolation and characterization of the C-terminal nuclease domain from the RecB protein of Escherichia coli. Nucleic Acids Res 27:4200-7 (1999) doi:10.1093/nar/27.21.4200
